Organism: Oenococcus oeni (strain ATCC BAA-331 / PSU-1)

Member: Pyridoxal 5'-phosphate synthase subunit PdxT, gene pdxT (OEOE_1037), UniProt Q04F27, EC 4.3.3.6, 3.5.1.2
  aldehydo-D-ribose 5-phosphate + D-glyceraldehyde 3-phosphate + L-glutamine = pyridoxal 5'-phosphate + L-glutamate + phosphate + 3 H2O + H(+) [RHEA:31507]
  L-glutamine + H2O = L-glutamate + NH4(+) [RHEA:15889]
  Function: Catalyzes the hydrolysis of glutamine to glutamate and ammonia as part of the biosynthesis of pyridoxal 5'-phosphate. The resulting ammonia molecule is channeled to the active site of PdxS.
  Evidence for the pathway: by sequence model

Pathway: pyridoxal 5'-phosphate biosynthesis (cofactor biosynthesis) in Oenococcus oeni (strain ATCC BAA-331 / PSU-1).
